Pathway figure: ACE and ACE2 in the pulmonary system and the tentative role of SARS-CoV-2The top right part of the figure shows the activation of the Spike (S)-protein of SARS-CoV-2 by predominantly TMPRSS2 and also other host proteases such as trypsin and furin
Paper: Should ACE2 be given a chance in COVID-19 therapeutics: A semi-systematic review of strategies enhancing ACE2. Upinder Kaur, et al. Eur J Pharmacol. 2020 Nov 15;887:173545-173545. PMC7485553, F1
Candidate Homo sapiens genes, from OCR of the figure and alias matching: FURIN, ACE2, TMPRSS2, ACE

Caption: ACE and ACE2 in the pulmonary system and the tentative role of SARS-CoV-2The top right part of the figure shows the activation of the Spike (S)-protein of SARS-CoV-2 by predominantly TMPRSS2 and also other host proteases such as trypsin and furin. The activated S-protein aids the virus to enter the host cells, mainly pulmonary epithelial cells, after it has bound to its cellular receptor- ACE2. SARS-CoV-2 on internalization into the host cells may bring about a downregulation of ACE2 expression, similar to SARS-CoV and other respiratory viruses.The middle and top left part of the figure demonstrate the natural pathophysiologic role of the interdependent ACE and ACE2 pathways in the pulmonary system, including the vasculature and cytokine response. Normally, ACE converts Angiotensin I to Angiotensin II which exerts effects through both AT1 and AT2 receptors. In various disease states, the AT1 receptor pathway (Gq-receptor mediated) is the dominant pathway (bold black arrow) which brings about vasoconstriction, increase in alveolar capillary permeability and multiple other deleterious pulmonary effects (blue box). The AT1 receptor also stimulates leukotrienes and prostaglandins which increase alveolar capillary permeability. It also stimulates NOX (NADPH oxidase) in the endothelial cells, phagocytes and vascular smooth muscle cells which results in an increase in deleterious free radicals and an inflammatory cytokine storm (top left part of figure). A minor role is played by the protective AT2-receptor mediated pathway which in association with bradykinin, brings about an increase in endothelial nitric oxide synthase and causes vasodilatation. Angiotensin II is also converted to Angiotensin III by APA (aminopeptidase A) which is the predominant molecule acting on the AT2 receptor.ACE2 normally plays a protective role in pulmonary pathophysiology by converting Ang I to Ang (1–9) and Ang II to Ang (1–7). Ang (1–9) is also converted to Ang (1–7) by ACE. Ang (1–7) acts through the Mas-receptor (Gs) pathway and results in an increase in endothelial nitric oxide synthase (eNOS) and a decrease in MAPK (mitogen-activated protein kinase), resulting in protective vasodilatation. The Mas-receptor also has an inhibitory effect on the deleterious effects of Ang II on the pulmonary system (bluebox). Ang (1–7) also acts through the Alamandine- MrgD-TGR7 (Gs)- pathway which increases cyclic adenosine monophosphate (cAMP) in endothelial cells, resulting in protective vasodilatation. Ang (1–7) participates in cross-talk with AT2 receptor (dashed arrow), and is also inactivated by ACE. The balance between the ACE and ACE2 mediated actions determines the end result in disease states. SARS-CoV-2, by presumptively downregulating ACE2, may shift the balance towards the deleterious effects of the ACE pathway. On the other hand, it may be hypothesized that several drugs which act as direct and indirect activators of ACE2, may favourably shift the balance towards the Mas-receptor and Alamandine mediated protective pathways.
